Tbkbp1: innate immunity interactions
Curated in InnateDB. Organism: Mus musculus.

- Azi2 interacts with Tbkbp1 (physical association). luminescence based mammalian interactome mapping, embryonic kidney cell line, PMID 17568778
- CALCOCO2 interacts with Tbkbp1 (physical association). anti tag coimmunoprecipitation, epithelial cell, embryonic kidney cell line, PMID 19820708
- IKBKE interacts with Tbkbp1 (physical association). luminescence based mammalian interactome mapping, embryonic kidney cell line, PMID 17568778
- TBK1 interacts with Tbkbp1 (physical association). luminescence based mammalian interactome mapping, embryonic kidney cell line, PMID 17568778
- Tbk1 interacts with Tbkbp1 (physical association). tandem affinity purification, macrophage, ascites, PMID 18583960; anti tag coimmunoprecipitation, kidney cell line, PMID 18583960; luminescence based mammalian interactome mapping, embryonic kidney cell line, PMID 17568778
- Tbkbp1 physically associates with Tbkbp1 (physical association). luminescence based mammalian interactome mapping, embryonic kidney cell line, PMID 17568778